Organism: Escherichia coli K-12 MG1655
Location: Cell inner membrane; Multi-pass membrane protein
General function: Involved in phosphoenolpyruvate-dependent sugar phosphotransferase system
Specific function: The phosphoenolpyruvate-dependent sugar phosphotransferase system (PTS), a major carbohydrate active -transport system, catalyzes the phosphorylation of incoming sugar substrates concomitant with their translocation across the cell membrane. This system is involved in glucitol/sorbitol transport

Reactions
Protein N(pi)-phospho-L-histidine + Sorbitol <=> Protein histidine + Sorbitol-6-phosphate

Metabolites
Phosphoenolpyruvic acid; Pyruvic acid; Sorbitol; Sorbitol 6-phosphate; Sorbitol-6-phosphate

Gene Ontology
Component: cell part; integral to membrane; intrinsic to membrane; membrane part
Process: carbohydrate transport; establishment of localization; phosphoenolpyruvate-dependent sugar phosphotransferase system; transport

References
PMID 9278503, PMID 15919996, PMID 16738553, PMID 16397293, PMID 1334233, PMID 3553176, PMID 9205837

Protein: Glucitol/sorbitol permease IIC component (srlA, b2702, UniProt P56579); also called EIIC-Gut, PTS system glucitol/sorbitol-specific EIIC component